OptFlux repository model iAbaylyiV4: formaldehyde assimilation I (serine pathway)
Organism: Acinetobacter baylyi ADP1
1 reaction and 1 gene.
The model file names no subsystems; reactions are grouped by the subsystem or pathway that their identifiers have in BiGG, VMH, KEGG or MetaCyc, so a group may be only a fragment of its pathway.

- formaldehyde + thf -> 5,10-methylene-thf + h2o in the cytosol. formaldehyde thf binding, encoded by SPONT.